COG7: pathway-derived functional interactions
Reactome functional interaction network. Organism: Homo sapiens.

COG7 is acted on by [activation] RAB33B, RAB43.
COG7 is functionally linked, without direction, to [same complex, shared input] ANK1, ANK2, ANK3, ARCN1, ARFRP1, ARL1, BET1, BET1L, CD55, CD59, COPA, COPB1, COPB2, COPE, COPG1, COPG2, COPZ1, COPZ2, CUX1, FOLR1, GCC1, GCC2, GOLGA1, GOLGA2, GOLGA4, GOLGA5, GOLGB1, GOLIM4, GORASP1, GOSR1, GOSR2, INS, KDELR1, RAB1B, RAB30, RAB36, RAB39A, RAB41, RAB6A, RGP1, RIC1, SNAP29, SPTA1, SPTAN1, SPTB, SPTBN1, SPTBN2, SPTBN4, SPTBN5, STX16, STX5, STX6, SYS1, TMED10, TMED2, TMED3, TMED7, TMED9, TMEM115, TMF1, USO1, VAMP4, VPS45, VPS51, VPS52, VPS53, VPS54, VTI1A, YKT6.
COG7 is functionally linked, without direction, to [same complex] COG1, COG2, COG3, COG4, COG5, COG6, COG8.
COG7 is functionally linked, without direction, to [shared input] ACTR10, ACTR1A, CAPZA1, CAPZA2, CAPZA3, CAPZB, DCTN1, DCTN2, DCTN3, DCTN4, DCTN5, DCTN6, DYNC1H1, DYNC1I1, DYNC1I2, DYNC1LI1, DYNC1LI2, DYNLL1, DYNLL2.